Lorazepam Drug Metabolism Action Pathway (SMP0142649, PW144317)

Organism: Homo sapiens
Category: Drug Action

Compounds and other labels in the diagram:
Lorazepam